ethylene biosynthesis II (microbes)

6 reactions in ModelSEED biochemistry, ordered through shared intermediates.

1. L-Glutamate 5-semialdehyde:NAD+ oxidoreductase (rxn00183): H2O + NAD + L-Glutamate5-semialdehyde => NADH + L-Glutamate + 2 H+. EC 1.2.1.88, 1.5.1.12; dG'0 -10.8 +/- 0.6 kcal/mol (eQuilibrator)
2. R03314 (rxn02374): L-Glutamate5-semialdehyde <=> H2O + H+ + 1-Pyrroline-5-carboxylate
3. L-arginine,2-oxoglutarate:oxygen oxidoreductase ((3S)-hydroxylating) (rxn16204): O2 + 2-Oxoglutarate + L-Arginine => CO2 + Succinate + beta-Hydroxyarginine. EC 1.14.11.41
4. unnamed reaction (rxn44267): beta-Hydroxyarginine => H2O + H+ + 1-Pyrroline-5-carboxylate + Guanidine
5. 2-oxoglutarate:oxygen oxidoreductase (decarboxylating, ethylene-forming) (rxn16626): O2 + 2-Oxoglutarate + 2 H+ => H2O + 3 CO2 + Ethylene. EC 1.13.12.19
6. L-hydroxyarginine lyase (rxn22980): L-hydroxyarginine => H2O + H+ + 1-Pyrroline-5-carboxylate + Guanidine

Classes: Ethylene Biosynthesis; Plant Hormone Biosynthesis; Hormone Biosynthesis